Pathway figure: Based on our results, the mechanism of the c-Abl-p38 pathway in TN plotted (made with Adobe Illustrator-CC-2019 software, color in RGB)
Paper: c-Abl-p38α signaling pathway mediates dopamine neuron loss in trigeminal neuralgia. Jia Fu, et al. Mol Pain. 2020;16:1744806920930855. PMC7278317, Figure 9
